A KEGG ortholog group

[Pathways]
- Type I polyketide structures (map01052)

[Functional classification]
- KEGG Orthology (KO) > Brite Hierarchies > Protein families: metabolism > Polyketide biosynthesis proteins
- Polyketide biosynthesis proteins > Polyketide synthase (PKS) > Modular type I PKS > cis-AT PKS > Immunomycin PKS

This ortholog is polyketide synthase FkbB.
KEGG ortholog K16375
Symbol: fkbB

[References]
- Wu K et al. The FK520 gene cluster of Streptomyces hygroscopicus var. ascomyceticus (ATCC 14891) contains genes for biosynthesis of unusual polyketide extender units. Gene 251:81-90 (2000) doi:10.1016/S0378-1119(00)00171-2
- Motamedi H and Shafiee A. The biosynthetic gene cluster for the macrolactone ring of the immunosuppressant FK506. Eur J Biochem 256:528-34 (1998) PMID:9780228
- Mo S et al. Biosynthesis of the allylmalonyl-CoA extender unit for the FK506 polyketide synthase proceeds through a dedicated polyketide synthase and facilitates the mutasynthesis of analogues. J Am Chem Soc 133:976-85 (2011) doi:10.1021/ja108399b
